A drug

Properties:
  Formula: C15H10ClN3O3
  Exact mass: 315.0411
  Mol weight: 315.71

Efficacy:
  Anticonvulsant, Antiepileptic

Diseases:
  Lennox-Gastaut syndrome
  Panic disorder

Pathways of the targets:
  Neuroactive ligand-receptor interaction (hsa04080)
  GABAergic synapse (hsa04727)

Class:
  Neuropsychiatric agent
  DG01567  GABA-A receptor agonist
  DG03199  Antiepileptic agent
  DG02036  Benzodiazepine derivative, antiepileptic

This drug is Clonazepam (JP19/USP/INN).
KEGG drug D00280
Also called: Klonopin (TN)

Products:
  CLONAZEPAM (A-S Medication Solutions), CLONAZEPAM (A-S Medication Solutions), CLONAZEPAM (Accord Healthcare), CLONAZEPAM (Advagen Pharma), CLONAZEPAM (Advagen Pharma), CLONAZEPAM (Advanced Rx Pharmacy of Tennessee), CLONAZEPAM (Advanced Rx Pharmacy of Tennessee), CLONAZEPAM (Advanced Rx Pharmacy of Tennessee), CLONAZEPAM (Advanced Rx of Tennessee), CLONAZEPAM (Alembic Pharmaceuticals Limited), CLONAZEPAM (Alembic Pharmaceuticals), CLONAZEPAM (American Health Packaging), CLONAZEPAM (Aphena Pharma Solutions - Tennessee), CLONAZEPAM (Aphena Pharma Solutions - Tennessee), CLONAZEPAM (Aphena Pharma Solutions - Tennessee), CLONAZEPAM (Aphena Pharma Solutions - Tennessee), CLONAZEPAM (Aphena Pharma Solutions - Tennessee), CLONAZEPAM (Aphena Pharma Solutions - Tennessee), CLONAZEPAM (Aphena Pharma Solutions - Tennessee), CLONAZEPAM (Aphena Pharma Solutions - Tennessee), CLONAZEPAM (Aphena Pharma Solutions - Tennessee), CLONAZEPAM (Aphena Pharma Solutions - Tennessee), CLONAZEPAM (Aphena Pharma Solutions - Tennessee), CLONAZEPAM (Aurobindo Pharma Limited), CLONAZEPAM (AvPAK), CLONAZEPAM (Bryant Ranch Prepack), CLONAZEPAM (Bryant Ranch Prepack), CLONAZEPAM (Bryant Ranch Prepack), CLONAZEPAM (Bryant Ranch Prepack), CLONAZEPAM (Bryant Ranch Prepack), CLONAZEPAM (Bryant Ranch Prepack), CLONAZEPAM (Bryant Ranch Prepack), CLONAZEPAM (Bryant Ranch Prepack), CLONAZEPAM (Bryant Ranch Prepack), CLONAZEPAM (Bryant Ranch Prepack), CLONAZEPAM (Bryant Ranch Prepack), CLONAZEPAM (Bryant Ranch Prepack), CLONAZEPAM (Bryant Ranch Prepack), CLONAZEPAM (Bryant Ranch Prepack), CLONAZEPAM (Bryant Ranch Prepack), CLONAZEPAM (Bryant Ranch Prepack), CLONAZEPAM (Bryant Ranch Prepack), CLONAZEPAM (Bryant Ranch Prepack), CLONAZEPAM (Bryant Ranch Prepack), CLONAZEPAM (Bryant Ranch Prepack), CLONAZEPAM (Bryant Ranch Prepack), CLONAZEPAM (Cardinal Health 107), CLONAZEPAM (Chartwell RX), CLONAZEPAM (Clinical Solutions Wholesale), CLONAZEPAM (Clinical Solutions Wholesale), CLONAZEPAM (Coupler LLC), CLONAZEPAM (Coupler LLC), CLONAZEPAM (Coupler LLC), CLONAZEPAM (Coupler LLC), CLONAZEPAM (DIRECT RX), CLONAZEPAM (Direct_Rx), CLONAZEPAM (Major Pharmaceuticals), CLONAZEPAM (Northstar Rx LLC), CLONAZEPAM (NuCare Pharmaceuticals), CLONAZEPAM (NuCare Pharmaceuticals), CLONAZEPAM (NuCare Pharmaceuticals), CLONAZEPAM (PD-Rx Pharmaceuticals), CLONAZEPAM (PD-Rx Pharmaceuticals), CLONAZEPAM (PD-Rx Pharmaceuticals), CLONAZEPAM (PD-Rx Pharmaceuticals), CLONAZEPAM (PD-Rx Pharmaceuticals), CLONAZEPAM (PD-Rx Pharmaceuticals), CLONAZEPAM (Par Health USA), CLONAZEPAM (Preferred Pharmaceuticals), CLONAZEPAM (Preferred Pharmaceuticals), CLONAZEPAM (Preferred Pharmaceuticals), CLONAZEPAM (Preferred Pharmaceuticals), CLONAZEPAM (Proficient Rx LP), CLONAZEPAM (Proficient Rx LP), CLONAZEPAM (Proficient Rx LP), CLONAZEPAM (Proficient Rx LP), CLONAZEPAM (Proficient Rx LP), CLONAZEPAM (Proficient Rx LP), CLONAZEPAM (REMEDYREPACK), CLONAZEPAM (REMEDYREPACK), CLONAZEPAM (REMEDYREPACK), CLONAZEPAM (REMEDYREPACK), CLONAZEPAM (REMEDYREPACK), CLONAZEPAM (REMEDYREPACK), CLONAZEPAM (REMEDYREPACK), CLONAZEPAM (REMEDYREPACK), CLONAZEPAM (REMEDYREPACK), CLONAZEPAM (REMEDYREPACK), CLONAZEPAM (REMEDYREPACK), CLONAZEPAM (REMEDYREPACK), CLONAZEPAM (Solco Healthcare LLC), CLONAZEPAM (St Marys Medical Park Pharmacy), CLONAZEPAM (Teva Pharmaceuticals USA), CLONAZEPAM (Teva Pharmaceuticals USA), CLONAZEPAM (Unit Dose Solutions)

Classification:
  Anatomical Therapeutic Chemical (ATC) classification > N NERVOUS SYSTEM > N03 ANTIEPILEPTICS > N03A ANTIEPILEPTICS > N03AE Benzodiazepine derivatives > N03AE01 Clonazepam
  USP drug classification > Anticonvulsants > Gamma-aminobutyric Acid (GABA) Augmenting Agents > Benzodiazepines > Clonazepam
  USP drug classification > Anxiolytics > Benzodiazepines > Clonazepam
  Therapeutic category of drugs in Japan > 1  Agents affecting nervous system and sensory organs > 11  Agents affecting central nervous system > 113  Antiepileptics > 1139  Others
  Drug groups > Neuropsychiatric agent > DG01567  GABA-A receptor agonist
  Drug groups > Neuropsychiatric agent > DG03199  Antiepileptic agent > DG02036  Benzodiazepine derivative, antiepileptic
  Target-based classification of drugs > Ion channels > Ligand-gated ion channels > GABA (ionotropic) > GABR
  Drugs listed in the Japanese Pharmacopoeia > Chemicals
  Narcotics and psychotropics in Japan [br08308.html] > Psychotropics by Cabinet order Article 3 (78 substances)

Comment:
  Benzodiazepine derivative
  Cytochrome P-450 including CYP3A, may play an important role in clonazepam reduction and oxidation.
  Therapeutic category: 1139
  ATC code: N03AE01
  Product: D00280<JP/US>

Cross-references:
  CAS: 1622-61-3
  PubChem: 7847346
  ChEBI: 3756
  LigandBox: D00280
  J-GLOBAL: J5.233G
